Pathway figure: The proposed signal transduction pathway for the Hik2-based two-component system in cyanobacteria
Paper: A Two-Component Regulatory System in Transcriptional Control of Photosystem Stoichiometry: Redox-Dependent and Sodium Ion-Dependent Phosphoryl Transfer from Cyanobacterial Histidine Kinase Hik2 to Response Regulators Rre1 and RppA. Iskander M. Ibrahim, et al. Front Plant Sci. 2016;7:137. PMC4751278, F7

Caption: The proposed signal transduction pathway for the Hik2-based two-component system in cyanobacteria. The autophosphorylation activity of Hik2 is regulated by signals from the photosynthetic electron transport chain and by sodium ions (Na2+). The red arrow indicates an inhibitory effect. A black arrow indicates activation. Autophosphorylated (active) Hik2 transfers phosphoryl groups to Rre1 and RppA. Phosphorylated Rre1 and RppA activate genes encoding the photosynthetic machinery. In addition, the phosphorylated form of Rre1 acts as a negative regulator for salt/osmotic tolerance genes. Under high salt/osmotic condition, Na2+ inhibits the autophosphorylation of Hik2. Phospho-Rre1 becomes dephosphorylated, which in turn removes the repression of salt/osmotic tolerance genes.
